MNXR114606: cellulase

Reaction: a cellodextrin = D-cellobiose
Not balanced or not checked.
Compounds:
- a cellodextrin (MNXM46032; metacycM:Cellodextrins), C24H40O19*2, charge 0, SMILES [*][C@H]1[C@H](O)[C@@H](O)[C@H](O[C@H]2[C@H](O)[C@@H](O)[C@H](O[C@H]3[C@H](O)[C@@H](O)[C@H](O[C@H]4[C@H](O)[C@@H](O)[C@H]([*])O[C@@H]4CO)O[C@@H]3CO)O[C@@H]2CO)O[C@@H]1CO
- D-cellobiose (MNXM726888; chebi:17057), C12H22O11, charge 0, SMILES OC[C@H]1O[C@@H](O[C@H]2[C@H](O)[C@@H](O)C(O)O[C@@H]2CO)[C@H](O)[C@@H](O)[C@@H]1O
EC numbers: 3.2.1.4 (cellulase); 3.2.1.91 (cellulose 1,4-beta-cellobiosidase (non-reducing end))

The same reaction in each source database:
- KEGG R11308: Cellodextrin <=> Cellobiose
